Candidate Homo sapiens genes, from OCR of the figure and alias matching: BAX, MAPK10, NGF, JUN, TP53, MAPK9, MAPK8, NGFR

Caption: Effects of SCH and OH on p75NTRsignaling pathway. ProNGF, as a precursor protein of NGF, can combine with p75NTR preferentially. p75NTR activates the JNK pathway to increase the p53 signaling pathway. p53 and Bax play essential roles in JNK-mediated neuronal apoptosis. In the present study, maternal SCH and OH increased p75NTR expression in the offspring, thus increasing activation of p-JNK, Bax and p53 signaling pathways and thereby increasing neuronal apoptosis.
Paper: Subclinical hypothyroidism in pregnant rats impaired learning and memory of their offspring by promoting the p75NTR signal pathway. Fan Zhang, et al. Endocr Connect. 2018 May;7(5):688-697. PMC5952246, F8
Pathway figure: Effects of SCH and OH on p75NTRsignaling pathway
